Relations of Homo sapiens EOLA2 in Comparative Toxicogenomics Database, through Pathway Commons

EOLA2 is affected by (+)-catechin [PMID 24763279]; N(alpha)-methyl-L-tryptophan [PMID 31054353]; Resveratrol [PMID 23557933]; benzo[a]pyrene [PMID 27901495]; cadmium atom [PMID 24376830]; cyclosporin A [PMID 25562108, 27989131]; methyl methanesulfonate [PMID 23649840]; potassium chromate [PMID 22714537]; sunitinib [PMID 31533062]; titanium dioxide [PMID 34973136].